antimycin
Macaca fascicularis, Comparative Toxicogenomics Database, MeSH C032456

Antimycin results in decreased activity of protein:
- LDHC (PMID 3769483)
